Reaction: L-mimosine (MNXM1106077) = 3-hydroxy-4H-pyrid-4-one (MNXM722775) + 2-aminoprop-2-enoate (MNXM734499)
Mass and charge balanced.
Compounds:
- L-mimosine (MNXM1106077; chebi:77689), C8H10N2O4, charge 0, SMILES [NH3+][C@@H](CN1C=CC(=O)C(O)=C1)C(=O)[O-]
- 3-hydroxy-4H-pyrid-4-one (MNXM722775; chebi:28630), C5H5NO2, charge 0, SMILES O=C1C=CNC=C1O
- 2-aminoprop-2-enoate (MNXM734499; chebi:76565), C3H5NO2, charge 0, SMILES C=C([NH3+])C(=O)[O-]

The same reaction in each source database:
- KEGG: L-Mimosine <=> 3-Hydroxy-4H-pyrid-4-one + Dehydroalanine
- MetaCyc: L-mimosine + H+ => 3-hydroxy-4H-pyrid-4-one + 2-aminoprop-2-enoate
- Rhea: L-mimosine = 3-hydroxy-4H-pyrid-4-one + 2-aminoprop-2-enoate

Names: mimosinase
EC numbers: 4.3.3.8 (mimosinase)
Source identifiers: KEGG R13116, MetaCyc RXN-23662, Rhea 75359
MetaNetX MNXR202269
